RXYLT1-AS1 (Homo sapiens): relations recorded in Comparative Toxicogenomics Database

RXYLT1-AS1 is affected by sodium arsenite [PMID 34032870].